pkp2 (ZFIN:ZDB-GENE-041210-167)
GO-CAM causal activity model. Organism: Danio rerio.

Annotated activities:
- pkp2 acts causally upstream of or within heart looping [PMID 23124967]
- pkp2 acts causally upstream of or within desmosome organization [PMID 23124967]
- pkp2 acts causally upstream of or within heart development [PMID 23124967]